A KEGG ortholog group

Functional classification
- KEGG Orthology (KO) > Not Included in Pathway or Brite > Poorly characterized > Function unknown

The ortholog described above: uncharacterized protein
KEGG ortholog K07137

Genes in model organisms
- Synechocystis sp. PCC 6803: putative

Cross-references
- COG: COG2509
